Organism: Homo sapiens

Complexes listed under this subunit:
- [this subunit] x2 [PDB; PDB:8v0e, PDB:4tse, PDB:8v0d]

Subunit: MIB1